Reaction: 1,2-Diacyl-sn-glycerol(18:0/18:3(9Z,12Z,15Z)) + CDP-ethanolamine = Phosphatidylethanolamine(18:0/18:3(9Z,12Z,15Z)) + CMP
Not balanced or not checked.
Compounds:
- 1,2-Diacyl-sn-glycerol(18:0/18:3(9Z,12Z,15Z)) (MNXM1091536; biggM:12dgr180183n3)
- CDP-ethanolamine (MNXM1103456; chebi:57876), C11H19N4O11P2, charge -1, SMILES NC1=NC(=O)N([C@@H]2O[C@H](COP(=O)([O-])OP(=O)([O-])OCC[NH3+])[C@@H](O)[C@H]2O)C=C1
- Phosphatidylethanolamine(18:0/18:3(9Z,12Z,15Z)) (MNXM1093870; biggM:pe180183n3)
- CMP (MNXM1103302; chebi:60377), C9H12N3O8P, charge -2, SMILES NC1=NC(=O)N([C@@H]2O[C@H](COP(=O)([O-])[O-])[C@@H](O)[C@H]2O)C=C1

The same reaction in each source database:
- BiGG: CMP C9H12N3O8P + H+ + Phosphatidylethanolamine(18:0/18:3(9Z,12Z,15Z)) = CDPethanolamine C11H19N4O11P2 + 1,2-Diacyl-sn-glycerol(18:0/18:3(9Z,12Z,15Z))

Names: CDP-ethanolamine: diacylglycerol ethanolamine phosphotransferase (18:0/18:3(9Z,12Z,15Z))

Source identifiers: BiGG ETHAPT_STC_ALNA_c
MetaNetX MNXR156274
